CDH17: pathway-derived functional interactions
Reactome functional interaction network. Organism: Homo sapiens.

- CDH17 is acted on by [catalysis, same complex, shared input] CTNNB1.
- CDH17 is acted on by [expression control] TFAP2A.
- CDH17 is functionally linked, without direction, to [same complex, shared input] ACTA1, ACTA2, ACTB, ACTBL2, ACTC1, ACTG1, ACTG2, CTNNA1, CTNNA2, CTNND1, JUP.
- CDH17 is functionally linked, without direction, to [same complex] CTNNA3, CTNNAL1.
- CDH17 is functionally linked, without direction, to [shared input] CDH1, CDH10, CDH11, CDH12, CDH13, CDH15, CDH16, CDH18, CDH19, CDH20, CDH22, CDH23, CDH24, CDH3, CDH4, CDH5, CDH6, CDH7, CDH8, CDH9, CDHR1, CDHR2, CELSR1, CELSR2, CELSR3, DCHS1, FAT1, FAT2, PCDH1, PCDH10, PCDH11X, PCDH11Y, PCDH12, PCDH15, PCDH20, PCDH7, PCDH8, PCDH9, PCDHA1, PCDHA10, PCDHA11, PCDHA12, PCDHA13, PCDHA2, PCDHA3, PCDHA4, PCDHA5, PCDHA6, PCDHA7, PCDHA8, PCDHA9, PCDHAC1, PCDHAC2, PCDHB1, PCDHB10, PCDHB11, PCDHB12, PCDHB13, PCDHB14, PCDHB15, PCDHB16, PCDHB2, PCDHB3, PCDHB4, PCDHB5, PCDHB6, PCDHB7, PCDHB8, PCDHGA1, PCDHGA10, PCDHGA11, PCDHGA12, PCDHGA2, PCDHGA3, PCDHGA5, PCDHGA6, PCDHGA7, PCDHGA8, PCDHGB1, PCDHGB2, PCDHGB4, PCDHGB6, PCDHGB7, PCDHGC3, PCDHGC4, PCDHGC5.